ARC18 (SGD:S000004362)
GO-CAM causal activity model. Organism: Saccharomyces cerevisiae S288C.

Annotated activities:
- ARC18 acts in establishment of mitochondrion localization [PMID 16107558]
- ARC18 acts in actin cortical patch organization [PMID 10377407]
- ARC18 has no recorded molecular function [GO_REF:0000015]
Other statements:
- ARC18 (located in mitochondrion) [PMID 16107558]
- ARC18 (part of Arp2/3 protein complex) [PMID 10377407]